Base-directed photoredox activation of C–H bonds by PCET
Base-directed photoredox activation of C–H bonds by PCET. Maraia E. Ener, et al. J Org Chem. ;85(11):7175-7180. PMC7275901, Figure 1

Oxidation of substrate 1. B) Photoredox cycle showing the flash-quench pathway for oxidation of 1 under oxidative conditions (red), and transient C–H activation of 1 by *[IrIII] under redox neutral conditions (blue). Q represents the Co(acac)3 quencher for oxidative photoredox. C) Ir photocatalysts in this work.
